Ligand: F13A1
Organism: Homo sapiens
Protein name: Coagulation factor XIII A chain

Receptors in cell-cell communication lists:
1. ITGA4 (Integrin alpha-4): listed by CellTalkDB, Cellinker (via LIANA), ConnectomeDB2025, EMBRACE (via LIANA), LIANA consensus, LRdb, NicheNet v2, OmniPath ligrecextra, Ramilowski 2015, connectomeDB2020, iTALK; secreted ligand; literature supported; PMID 10816592
2. ITGA9 (Integrin alpha-9): listed by CellTalkDB, Cellinker (via LIANA), ConnectomeDB2025, EMBRACE (via LIANA), LIANA consensus, LRdb, NicheNet v2, OmniPath ligrecextra, Ramilowski 2015, connectomeDB2020, iTALK; secreted ligand; literature supported; PMID 10816592
3. ITGB1 (Integrin beta-1): listed by CellTalkDB, Cellinker (via LIANA), ConnectomeDB2025, EMBRACE (via LIANA), LIANA consensus, LRdb, NicheNet v2, OmniPath ligrecextra, Ramilowski 2015, connectomeDB2020, iTALK; secreted ligand; literature supported; PMID 10816592
4. ITGB1+ITGA5: listed by ICELLNET v2; Cell adhesion; PMID 10816592
5. ITGB1+ITGA9: listed by ICELLNET v2; Cell adhesion; PMID 10816592